MNXR201072: reaction in the MetaNetX namespace

Reaction: 2 Na(+) [side 1] + D-serine [side 1] = 2 Na(+) [side 2] + D-serine [side 2]
Mass and charge balanced. Transport between compartments.

The same reaction in each source database:
- Rhea 68260: D-serine(out) + 2 Na(+)(out) = D-serine(in) + 2 Na(+)(in)
